Organism: Vibrio vulnificus (strain CMCP6)

Sub-pathway: pyridoxine 5'-phosphate from D-erythrose 4-phosphate
Step 1 of 5: D-erythrose-4-phosphate dehydrogenase, gene epd (VV1_1539), UniProt Q8DCA1, EC 1.2.1.72
  D-erythrose 4-phosphate + NAD(+) + H2O = 4-phospho-D-erythronate + NADH + 2 H(+) [RHEA:12056]
  Location: Cytoplasm
  Evidence for the pathway: by sequence model
Step 2 of 5: Erythronate-4-phosphate dehydrogenase, gene pdxB (VV1_1988), UniProt Q8DB36, EC 1.1.1.290
  4-phospho-D-erythronate + NAD(+) = (R)-3-hydroxy-2-oxo-4-phosphooxybutanoate + NADH + H(+) [RHEA:18829]
  Location: Cytoplasm
  Evidence for the pathway: by sequence model
Step 3 of 5: Phosphoserine aminotransferase, gene serC (VV1_2813), UniProt Q8D900, EC 2.6.1.52
  O-phospho-L-serine + 2-oxoglutarate = 3-phosphooxypyruvate + L-glutamate [RHEA:14329]
  4-(phosphooxy)-L-threonine + 2-oxoglutarate = (R)-3-hydroxy-2-oxo-4-phosphooxybutanoate + L-glutamate [RHEA:16573]
  Cofactors: pyridoxal 5'-phosphate
  Location: Cytoplasm
  Function: Catalyzes the reversible conversion of 3-phosphohydroxypyruvate to phosphoserine and of 3-hydroxy-2-oxo-4-phosphonooxybutanoate to phosphohydroxythreonine.
  Evidence for the pathway: by sequence model
Step 4 of 5: 4-hydroxythreonine-4-phosphate dehydrogenase, gene pdxA (VV1_0662), UniProt Q8DED3, EC 1.1.1.262
  4-(phosphooxy)-L-threonine + NAD(+) = 3-amino-2-oxopropyl phosphate + CO2 + NADH [RHEA:32275]
  Cofactors: Zn(2+), Mg(2+), Co(2+)
  Location: Cytoplasm
  Evidence for the pathway: by sequence model
Step 5 of 5: Pyridoxine 5'-phosphate synthase, gene pdxJ (VV1_1568), UniProt Q8DC73, EC 2.6.99.2
  3-amino-2-oxopropyl phosphate + 1-deoxy-D-xylulose 5-phosphate = pyridoxine 5'-phosphate + phosphate + 2 H2O + H(+) [RHEA:15265]
  Location: Cytoplasm
  Evidence for the pathway: by sequence model

Pathway: pyridoxine 5'-phosphate biosynthesis (cofactor biosynthesis) in Vibrio vulnificus (strain CMCP6).
